monocyclic monoterpene ketone monooxygenase
Rhea reaction RHEA:52824

Enzyme classification: EC 1.14.13.105, monocyclic monoterpene ketone monooxygenase
Equation: (1R,4R)-dihydrocarvone + NADPH + O2 + H(+) = (4R,7R)-4-isopropenyl-7-methyloxepan-2-one + NADP(+) + H2O
Left side:
- (1R,4R)-dihydrocarvone [(+)-dihydrocarvone]: CHEBI:154; formula C10H16O, charge 0; SMILES C=C(C)[C@@H]1CC[C@@H](C)C(=O)C1
- NADPH [NADPH(4−)]: CHEBI:57783; formula C21H26N7O17P3, charge -4; SMILES NC(=O)C1=CN([C@@H]2O[C@H](COP(=O)([O-])OP(=O)([O-])OC[C@H]3O[C@@H](n4cnc5c(N)ncnc54)[C@H](OP(=O)([O-])[O-])[C@@H]3O)[C@@H](O)[C@H]2O)C=CC1
- O2 [dioxygen]: CHEBI:15379; formula O2, charge 0; SMILES O=O
- H(+) [hydron]: CHEBI:15378; formula H, charge 1; SMILES [H+]
Right side:
- (4R,7R)-4-isopropenyl-7-methyloxepan-2-one: CHEBI:228; formula C10H16O2, charge 0; SMILES C=C(C)[C@@H]1CC[C@@H](C)OC(=O)C1
- NADP(+) [NADP(3−)]: CHEBI:58349; formula C21H25N7O17P3, charge -3; SMILES NC(=O)c1ccc[n+]([C@@H]2O[C@H](COP(=O)([O-])OP(=O)([O-])OC[C@H]3O[C@@H](n4cnc5c(N)ncnc54)[C@H](OP(=O)([O-])[O-])[C@@H]3O)[C@@H](O)[C@H]2O)c1
- H2O [water]: CHEBI:15377; formula H2O, charge 0; SMILES O
Reaction SMILES (left to right): C=C(C)[C@@H]1CC[C@@H](C)C(=O)C1.NC(=O)C1=CN([C@@H]2O[C@H](COP(=O)([O-])OP(=O)([O-])OC[C@H]3O[C@@H](N4C=NC5=C4N=CN=C5N)[C@H](OP(=O)([O-])[O-])[C@@H]3O)[C@@H](O)[C@H]2O)C=CC1.O=O.[H+]>>C=C(C)[C@@H]1CC[C@@H](C)OC(=O)C1.NC(=O)C1=CC=C[N+]([C@@H]2O[C@H](COP(=O)([O-])OP(=O)([O-])OC[C@H]3O[C@@H](N4C=NC5=C4N=CN=C5N)[C@H](OP(=O)([O-])[O-])[C@@H]3O)[C@@H](O)[C@H]2O)=C1.[H]O[H]
Status: approved, chemically balanced.
Cross-references: MetaCyc RXN-9391; KEGG R06386
Specific form of: dihydrocarvone + NADPH + O2 + H(+) = 4-isopropenyl-7-methyloxepan-2-one + NADP(+) + H2O (RHEA:32435)

Enzymes curated in Swiss-Prot (1 proteins, 1 organisms):
- Rhodococcus erythropolis (Arthrobacter picolinophilus): Monocyclic monoterpene ketone monooxygenase (P82679; physiological direction left-to-right; experimental; PMID:10769172)

Literature: PMID:10769172
